# SIRPB1
Organism: Homo sapiens
Identifier: Q5TFQ8
Protein name: Signal-regulatory protein beta-1 isoform 3

Regulation collected from pathway and interaction resources:
1. PTPRF (Receptor-type tyrosine-protein phosphatase F) acts on SIRPB1 [Cellinker, Wojtowicz2020; PMID 32822567]
2. Signalling regulators without a cited paper, each acts on SIRPB1: THPO [Fantom5, STRING, iTALK]
3. Binding partners, no direction known: SIRPB1 [HINT, HPRD, InnateDB; PMID 16081415, 18657508]; SIRPB1 [HINT, HPRD, InnateDB; PMID 16081415, 18657508]; TYROBP [BioGRID, HPRD, NetPath, SPIKE; PMID 10604985, 10940905, 15085135]

Intercellular roles and location: adhesion, cell adhesion, cell surface, extracellular, intracellular, plasma membrane, plasma membrane transmembrane, receptor, transmembrane, transmembrane predicted
NetPath pathways: Receptor activator of nuclear factor kappa-B ligand (RANKL)